Diethylstilbestrol
Cyprinus carpio, Comparative Toxicogenomics Database, MeSH D004054

Diethylstilbestrol results in increased activity of protein:
- ESR1 (PMID 22000336)

Effects on cell and tissue processes:
- Diethylstilbestrol results in increased micronucleus organization, in Brain, Cells, Cultured (PMID 32700163)
- Diethylstilbestrol results in increased positive regulation of DNA-binding transcription factor activity, in HEK293 Cells (PMID 21721020)
- [Diethylstilbestrol results in increased positive regulation of DNA-binding transcription factor activity] which results in increased positive regulation of intracellular estrogen receptor signaling pathway, in HEK293 Cells (PMID 21721020)
